MIBiG BGC0000564: clostridiolysin S

Organism: Clostridium botulinum A str. ATCC 3502 (NCBI taxon 413999)
Biosynthetic class: ribosomal, RiPP (RiPP type LAP)
Locus: AM412317.1, positions 576447-585080. Evidence linking the locus to the compound: Knock-out studies
Annotation: completeness complete, quality questionable.

Compounds
- clostridiolysin S: bioactivity: cytotoxic, hemolytic, toxic

Genes, in cluster order
- SagA (CBO0486, CAL82040.1; 60 aa, + strand): putative cytolysin. role: precursor biosynthesis; domains TIGR03602
- SagB (CBO0487, CAL82041.1; 318 aa, + strand): putative cytolysin-associated protein. predicted role: biosynthetic; domains PF00881
- sagC (CBO0488, CAL82042.1; 360 aa, + strand): putative cytolysin-associated protein. predicted role: biosynthetic; domains Cytolysin_C_RRE, TIGR03603
- sagD (CBO0489, CAL82043.1; 452 aa, + strand): putative cytolysin-associated protein. predicted role: biosynthetic; domains YcaO, TIGR03604
- sagE (CBO0490, CAL82044.1; 212 aa, + strand): putative cytolysin-associated protein. predicted role: biosynthetic, additional; domains Abi
- sagF (CBO0491, CAL82045.1; 242 aa, + strand): putative cytolysin-associated protein
- sagG (CBO0492, CAL82046.1; 310 aa, + strand): putative cytolysin ABC transporter, ATP-binding protein. predicted role: transport
- sagH (CBO0493, CAL82047.1; 377 aa, + strand): putative cytolysin ABC transporter
- sagI (CBO0494, CAL82048.1; 380 aa, + strand): putative cytolysin ABC transporter

References: PMID 20581111, PMID 21315972